INPP5D: innate immunity interactions
Curated in InnateDB. Organism: Homo sapiens.

- FLT3 physically interacts with INPP5D (physical interaction). coimmunoprecipitation, monocyte, peripheral blood, PMID 9918857
- INPP5D interacts with CDKN1A (physical association). anti bait coimmunoprecipitation, monocyte, histiocytic lymphoma cell, PMID 19322021
- INPP5D physically interacts with LYN (physical interaction). affinity chromatography technology, PMID 12882960; pull down, PMID 12882960
- PIK3R1 physically interacts with INPP5D (physical interaction). coimmunoprecipitation, PMID 9918857
- TIGIT interacts with INPP5D (physical association). coimmunoprecipitation, epithelial cell, embryonic kidney cell line, PMID 24817116
- TRAF6 interacts with INPP5D (physical association). coimmunoprecipitation, epithelial cell, embryonic kidney cell line, PMID 24817116
- XIAP interacts with INPP5D (physical association; XIAP dna). anti bait coimmunoprecipitation, monocyte, peripheral blood, PMID 22815893; affinity chromatography technology, PMID 22815893